Pathway figure: Long non-coding RNA MIR4435-2HG: a key molecule in progression of cancer and non-cancerous disorders
Paper: Long non-coding RNA MIR4435-2HG: a key molecule in progression of cancer and non-cancerous disorders. Majid Ghasemian, et al. Cancer Cell Int. 2022;22:215. PMC9205143, F4
Candidate Homo sapiens genes, from OCR of the figure and alias matching: CDK14, TRA, MIR4435-2HG, TMEM9B

Caption: The role of MIR4435-2HG in the pathogenesis of ovarian and breast cancers. In ovarian cancer, MIR4435-2HG regulates migration, invasion and apoptosis through modulating the expression of CDK14. The effect of MIR4435-2HG is exerted via sponging miR-128-3p. In addition, MIR4435-2HG enhances the progression of ovarian cancer via activation of the TGF-β signaling pathway. In breast cancer, MIR4435-2HG sponges miR-22-3p and results in a subsequent increase in TMEM9B expression and tumorigenesis
